Compound: Meloxicam
KEGG compound C08169

Properties
  Formula: C14H13N3O4S2
  Exact mass: 351.0347
  Mol weight: 351.41

Comment
  Same as: D00969

Cross-references
  CAS: 71125-38-7
  PubChem: 10369
  ChEBI: 6741
  PDB-CCD: MXM[PDBj]
  J-GLOBAL: J22.773K
